Organism: Vibrio vulnificus (strain YJ016)

Sub-pathway: (R)-pantoate from 3-methyl-2-oxobutanoate
Step 1 of 2: 3-methyl-2-oxobutanoate hydroxymethyltransferase, gene panB (VV2763), UniProt Q7MHV4, EC 2.1.2.11
  (6R)-5,10-methylene-5,6,7,8-tetrahydrofolate + 3-methyl-2-oxobutanoate + H2O = 2-dehydropantoate + (6S)-5,6,7,8-tetrahydrofolate [RHEA:11824]
  Cofactors: Mg(2+)
  Location: Cytoplasm
  Function: Catalyzes the reversible reaction in which hydroxymethyl group from 5,10-methylenetetrahydrofolate is transferred onto alpha-ketoisovalerate to form ketopantoate.
  Evidence for the pathway: by sequence model

Sub-pathway: (R)-pantothenate from (R)-pantoate and beta-alanine
Step 1 of 1: Pantothenate synthetase, gene panC (VV2764), UniProt Q7MHV3, EC 6.3.2.1
  (R)-pantoate + beta-alanine + ATP = (R)-pantothenate + AMP + diphosphate + H(+) [RHEA:10912]
  Location: Cytoplasm
  Function: Catalyzes the condensation of pantoate with beta-alanine in an ATP-dependent reaction via a pantoyl-adenylate intermediate.
  Evidence for the pathway: by sequence model

Pathway: (R)-pantothenate biosynthesis (cofactor biosynthesis) in Vibrio vulnificus (strain YJ016).
